Compound: Methitural
KEGG compound C07558

Properties
- Formula: C12H20N2O2S2
- Exact mass: 288.0966
- Mol weight: 288.43

Cross-references
- CAS: 467-43-6
- PubChem: 9761
- NIKKAJI: J524.427G
